ABCC9 (ATP-binding cassette, sub-family C (CFTR/MRP), member 9)
Signalling relations curated in SPIKE. Organism: Homo sapiens.

Interacts with: EEF1G (IP) [PMID 16189514]